Protein phosphatase PHLPP induces cell apoptosis and exerts anticancer activity by inhibiting Survivin phosphorylation and nuclear export in gallbladder cancer
Protein phosphatase PHLPP induces cell apoptosis and exerts anticancer activity by inhibiting Survivin phosphorylation and nuclear export in gallbladder cancer. Yinghe Qiu, et al. Oncotarget. 2015 Aug 7;6(22):19148-19162. PMC4662481, F7

The phosphorylation of AKT is a key step for regulating cell proliferation and apoptosis. The extracellular cytokines and survival factors activate AKT signaling, which promotes the phosphorylation of Survivin and finally results in apoptosis inhibition and cell proliferation. However, PHLPP, that is under the regulation of miR-495, may dephosphorylate AKT and inactivate AKT signaling pathway, and also possibly dephosphorylate Survivin and promotes Survivin transportation into nuclei, then inactivates the function of Survivin, finally results in an increase of cell apoptosis and decrease of cell proliferation.

Candidate Homo sapiens genes, from OCR of the figure and alias matching: JAK1, PTEN, MYC
Candidate Mus musculus genes, from OCR of the figure and alias matching: Jak1, Pten, Myc
